RHEA:28995: L-threonine(in) + H(+)(out) = L-threonine(out) + H(+)(in)

Left side:
- L-threonine [L-threonine zwitterion] (inside): CHEBI:57926; formula C4H9NO3, charge 0; SMILES C[C@@H](O)[C@H]([NH3+])C(=O)[O-]
- H(+) [hydron] (outside): CHEBI:15378; formula H, charge 1; SMILES [H+]
Right side:
- L-threonine [L-threonine zwitterion] (outside): CHEBI:57926; formula C4H9NO3, charge 0; SMILES C[C@@H](O)[C@H]([NH3+])C(=O)[O-]
- H(+) [hydron] (inside): CHEBI:15378; formula H, charge 1; SMILES [H+]
Reaction SMILES (left to right): C[C@@H](O)[C@H]([NH3+])C(=O)[O-].[H+]>>C[C@@H](O)[C@H]([NH3+])C(=O)[O-].[H+]
Status: approved, transport across a membrane, chemically balanced.
Cross-references: EcoCyc TRANS-RXN0-0244; MetaCyc TRANS-RXN0-0244

Enzymes curated in Swiss-Prot (2 proteins, 2 organisms):
- Corynebacterium glutamicum (Brevibacterium saccharolyticum): thrE, Threonine/serine exporter (H7C6B6; physiological direction left-to-right; curator inference; PMID:11514515)
- Mycobacterium tuberculosis (strain ATCC 25618 / H37Rv): Rv3737, Probable threonine/serine exporter (O69704; physiological direction left-to-right; by similarity)

Literature: PMID:10386596, PMID:12111147, PMID:12648727
